Organism: Homo sapiens

Regulation collected from pathway and interaction resources:
1. COL8A2 (Collagen alpha-2(VIII) chain) acts on [this gene product] [CellTalkDB; PMID 31691803]

Intercellular roles and location: plasma membrane, receptor, transmembrane

Target: SLC4A11
Identifier: Q8NBS3
Protein name: Solute carrier family 4 member 11